Regulator: BOS complex, NOMO1 variant
Type: complex
Organism: Homo sapiens
Identifier: SIGNOR-C580
Members: NOMO1, NCLN, TMEM147

Targets:
BOS complex, NOMO1 variant (complex) stabilizes SEC61 complex (complex) by binding. PMID 38896445